L-methionine biosynthesis via de novo pathway in Shewanella amazonensis (strain ATCC BAA-1098 / SB2B)

Class: Amino-acid biosynthesis

Sub-pathway: O-succinyl-L-homoserine from L-homoserine
Step 1 of 1: Homoserine O-succinyltransferase, gene metAS (Sama_1374), UniProt A1S5C5, EC 2.3.1.46
  L-homoserine + succinyl-CoA = O-succinyl-L-homoserine + CoA [RHEA:22008]
  Location: Cytoplasm
  Function: Transfers a succinyl group from succinyl-CoA to L-homoserine, forming succinyl-L-homoserine.
  Evidence for the pathway: by sequence model
